MNXR180057: TR_met918_c_g

Reaction: 4-hydroxyproline [side 1] = 4-hydroxyproline [side 2]
Mass and charge balanced. Transport between compartments.

The same reaction in each source database:
- ModelSEED rxn31794 (TR_met918_c_g): 4-hydroxyproline [inside] = 4-hydroxyproline [outside]
- ModelSEED rxn31795 (TR_met918_c_m): 4-hydroxyproline [inside] = 4-hydroxyproline [outside]
- ModelSEED rxn31915 (TR_met918_c_v): 4-hydroxyproline [inside] = 4-hydroxyproline [outside]
